# UxuR regulon

Organism: Bacteroides pectinophilus ATCC 43243
Source: RegPrecise 3
Regulator type: Transcription factor
Size: 4 genes in 2 operons
Method: comparative genomics reconstruction; positions are relative to the first gene's start codon

Regulated operons:
- uxaB-uxaA. Site: CAATGTAAGCGCTTACATTA at -103 (score 6.4). Genes: uxaB (BACPEC_00407): Altronate oxidoreductase (EC 1.1.1.58); uxaA (BACPEC_00406): Altronate hydrolase (EC 4.2.1.7).
- uxuR-uxaC. Site: AAATGTAAGCACTTACATTT at -38 (score 6.5). Genes: uxuR (BACPEC_00410): Predicted transcription regulator for glucuronate utilization, LacI family; uxaC (BACPEC_00411): Uronate isomerase (EC 5.3.1.12).

Biological process: Glucuronate utilization
Regulator family: LacI
Regulator locus tag: BACPEC_00410
Regulog: UxuR - Clostridia-3
